Clofibrate
Drosophila melanogaster, Comparative Toxicogenomics Database, MeSH D002994

Clofibrate results in increased expression of mRNA:
- Jheh2 (PMID 14622257)
